2 reactions in ModelSEED biochemistry, ordered through shared intermediates.

1. arsenate reductase (azurin) (rxn17216): H2O + Arsenite + 2 Oxidized-Azurins <=> 3 H+ + Arsenate + 2 Reduced-Azurins. EC 1.20.9.1
2. unnamed reaction (rxn44214): 3 H+ [outside] + Arsenate [outside] + 2 Reduced-Azurins [inside] <=> H2O [outside] + Arsenite [outside] + 2 Oxidized-Azurins [inside]. EC 1.20.9.1

Name of this MetaCyc pathway: arsenite oxidation II (respiratory)
Classes: Arsenate Detoxification; Chemoautotrophic Energy Metabolism; Aerobic Respiration; Electron Transfer; ; Detoxification; Generation of Precursor Metabolite and Energy